lipopolysaccharide glucosyltransferase II
EC 2.4.1.73
Class: Transferases > Glycosyltransferases > Hexosyltransferases
Systematic name: UDP-glucose:galactosyl-lipopolysaccharide alpha-D-glucosyltransferase
Also called: uridine diphosphoglucose-galactosylpolysaccharide glucosyltransferase

[Reaction]
* UDP-glucose + lipopolysaccharide = UDP + alpha-D-glucosyl-lipopolysaccharide

[Reactions in KEGG]
* UDP-glucose + Lipopolysaccharide <=> UDP + alpha-D-Glucosyllipopolysaccharide (R01995)

[Substrates]
* UDP-glucose; lipopolysaccharide

[Products]
* UDP; alpha-D-glucosyl-lipopolysaccharide

[Comment]
* Transfers glucosyl residues to the D-galactosyl-D-glucosyl side-chains in the partially completed core of lipopolysaccharides. cf. EC 2.4.1.44 (lipopolysaccharide 3-alpha-galactosyltransferase), EC 2.4.1.56 (lipopolysaccharide N-acetylglucosaminyltransferase) and EC 2.4.1.58 (lipopolysaccharide glucosyltransferase I).

[History]
* EC 2.4.1.73 created 1972

[References]
* Edstrom RD and Heath EC. The biosynthesis of cell wall lipopolysaccharide in Escherichia coli. VI. Enzymatic transfer of galactose, glucose, N-acetylglucosamine, and colitose into the polymer. J Biol Chem 242:3581-8 (1967) PMID:5341482
